pozanicline
Rattus norvegicus, Comparative Toxicogenomics Database, MeSH C108326

Interactions in context:
- Dihydro-beta-Erythroidine inhibits the reaction [[pozanicline binds to and results in increased activity of [CHRNA4 protein binds to CHRNB2 protein]] which results in increased secretion of Acetylcholine] (PMID 18385335)
- Excitatory Amino Acid Antagonists inhibits the reaction [[pozanicline binds to and results in increased activity of [CHRNA4 protein binds to CHRNB2 protein]] which results in increased secretion of Acetylcholine] (PMID 18385335)
- FG 9041 inhibits the reaction [[pozanicline binds to and results in increased activity of [CHRNA4 protein binds to CHRNB2 protein]] which results in increased secretion of Acetylcholine] (PMID 18385335)
- Mecamylamine inhibits the reaction [[pozanicline binds to and results in increased activity of [CHRNA4 protein binds to CHRNB2 protein]] which results in increased secretion of Acetylcholine] (PMID 18385335)
- [pozanicline binds to and results in increased activity of [CHRNA4 protein binds to CHRNB2 protein]] which results in increased secretion of Acetylcholine (PMID 18385335)
